SMC6: pathway-derived functional interactions
Reactome functional interaction network. Organism: Homo sapiens.

- SMC6 acts on [catalysis] RAD21, SMC1A, SMC3, STAG1, STAG2, SUMO1, UBE2I.
- SMC6 is functionally linked, without direction, to [same complex] EID3, NSMCE1, NSMCE2, NSMCE3, NSMCE4A, SMC5.